Pathway: tetrahydrofolate interconversion
Organism: Caldicellulosiruptor bescii (strain ATCC BAA-1888 / DSM 6725 / KCTC 15123 / Z-1320) (Anaerocellum thermophilum)

Class: One-carbon metabolism

Member: Formate--tetrahydrofolate ligase, gene fhs (Athe_2208), UniProt B9MM59, EC 6.3.4.3
  (6S)-5,6,7,8-tetrahydrofolate + formate + ATP = (6R)-10-formyltetrahydrofolate + ADP + phosphate [RHEA:20221]
  Evidence for the pathway: by sequence model
Member: Serine hydroxymethyltransferase, gene glyA (Athe_1060), UniProt B9MR57, EC 2.1.2.1
  (6R)-5,10-methylene-5,6,7,8-tetrahydrofolate + glycine + H2O = (6S)-5,6,7,8-tetrahydrofolate + L-serine [RHEA:15481]
  Cofactors: pyridoxal 5'-phosphate
  Location: Cytoplasm
  Function: Catalyzes the reversible interconversion of serine and glycine with tetrahydrofolate (THF) serving as the one-carbon carrier. This reaction serves as the major source of one-carbon groups required for the biosynthesis of purines, thymidylate, methionine, and other important biomolecules. Also exhibits THF-independent aldolase activity toward beta-hydroxyamino acids, producing glycine and aldehydes, via a retro-aldol mechanism.
  Evidence for the pathway: by sequence model
